MISP (mitotic spindle positioning)
Homo sapiens, PhosphoSitePlus regulatory sites

Protein type: Unknown function
UniProt: Q8IVT2

Modified sites with a known effect (7):
- S376 phosphorylation: GLHVGRAsTPDWVSE | domain AKAP2_C | function: molecular association, regulation | protein binding: ACTA1 (disrupted) | PMID 34023777
- S394 phosphorylation: PGLRRALsSDSILSP | domain AKAP2_C | process: cytoskeletal reorganization | PMID 34023777
- S395 phosphorylation: GLRRALSsDSILSPA | domain AKAP2_C | process: cytoskeletal reorganization | PMID 34023777
- S400 phosphorylation: LSSDSILsPAPDARA | domain AKAP2_C | process: cytoskeletal reorganization | PMID 34023777
- S471 phosphorylation: TMSPRHLsESSGKPL | domain AKAP2_C | function: molecular association, regulation | protein binding: ACTA1 (disrupted) | PMID 34023777
- S541 phosphorylation: PALRLQKsQSSDLLE | domain AKAP2_C | function: molecular association, regulation | protein binding: ACTA1 (disrupted) | PMID 34023777
- S575 phosphorylation: ALFPEVFsPTPDENS | domain AKAP2_C | function: molecular association, regulation | protein binding: ACTA1 (disrupted) | PMID 34023777
